Reaction: L-proline (MNXM114) + 2-oxoglutarate (MNXM1368744) + O2 (MNXM735438) = CO2 (MNXM13) + succinate (MNXM25) + cis-4-hydroxy-L-proline (MNXM90406)
Mass and charge balanced.
Compounds:
- L-proline (MNXM114; chebi:60039), C5H9NO2, charge 0, SMILES O=C([O-])[C@@H]1CCC[NH2+]1
- 2-oxoglutarate (MNXM1368744; chebi:16810), C5H4O5, charge -2, SMILES O=C([O-])CCC(=O)C(=O)[O-]
- O2 (MNXM735438; chebi:15379), O2, charge 0, SMILES O=O
- CO2 (MNXM13; chebi:16526), CO2, charge 0, SMILES O=C=O
- succinate (MNXM25; chebi:30031), C4H4O4, charge -2, SMILES O=C([O-])CCC(=O)[O-]
- cis-4-hydroxy-L-proline (MNXM90406; chebi:63727), C5H9NO3, charge 0, SMILES O=C([O-])[C@@H]1C[C@H](O)C[NH2+]1

The same reaction in each source database:
- KEGG: L-Proline + 2-Oxoglutarate + Oxygen <=> cis-4-Hydroxy-L-proline + Succinate + CO2
- MetaCyc: L-proline + 2-oxoglutarate + dioxygen => cis-4-hydroxy-L-proline + succinate + CO2
- Rhea: L-proline + 2-oxoglutarate + O2 = cis-4-hydroxy-L-proline + succinate + CO2
- ModelSEED: O2 + 2-Oxoglutarate + L-Proline = CO2 + Succinate + L-Hydroxyproline

Names: L-proline,2-oxoglutarate:oxygen oxidoreductase (cis-4-hydroxylating); L-proline cis-4-hydroxylase
EC numbers: 1.14.11.56 (L-proline cis-4-hydroxylase)
Source identifiers: KEGG R11594, MetaCyc RXN-14244, Rhea 32127, ModelSEED rxn46612
MetaNetX MNXR118578
